# Canalicular multispecific organic anion transporter 1 (ABCC2, UniProt Q92887)

Organism: Homo sapiens

## Transport
Paclitaxel: Cytosol => Extracellular Space; transporter in Cell Membrane
Docetaxel: Cytosol => Extracellular Space; transporter in Cell Membrane
Mycophenolic acid glucuronide: Intestine, Epithelial Cell, Cytosol => Blood Vessel; transporter in Intestine, Epithelial Cell, Cell Membrane
Mycophenolic acid: Intestine, Epithelial Cell, Cytosol => Blood Vessel; transporter in Intestine, Epithelial Cell, Cell Membrane
Mycophenolic acid O-acyl-glucuronide: Intestine, Epithelial Cell, Cytosol => Blood Vessel; transporter in Intestine, Epithelial Cell, Cell Membrane
Doxorubicin: Cytoplasm => Extracellular Space; transporter in Cell Membrane
Lamivudine: Cytoplasm => Extracellular Space; Lamivudine-monophosphate: Cytoplasm => Extracellular Space; transporter in Cell Membrane
Irinotecan: Liver, Cytoplasm => Extracellular Space; transporter in Liver, Hepatocyte, Cell Membrane
SN-38: Liver, Cytoplasm => Extracellular Space; transporter in Liver, Hepatocyte, Cell Membrane
SN-38 Glucuronide: Liver, Cytoplasm => Extracellular Space; transporter in Liver, Hepatocyte, Cell Membrane
Vinblastine: Liver, Cytoplasm => Extracellular Space; transporter in Liver, Hepatocyte, Cell Membrane
Vincristine: Liver, Cytoplasm => Extracellular Space; transporter in Liver, Hepatocyte, Cell Membrane
Vinorelbine: Liver, Cytoplasm => Extracellular Space; transporter in Liver, Hepatocyte, Cell Membrane
Vindesine: Liver, Cytoplasm => Extracellular Space; transporter in Liver, Hepatocyte, Cell Membrane
Pravastatin: Liver, Cytoplasm => Cell Membrane (Active); transporter in Cell Membrane
Vinblastine [Cytosol] + Water [Cytosol] + Adenosine triphosphate [Cytosol] => Vinblastine [Extracellular Space] + Phosphate [Cytosol] + Adenosine diphosphate [Cytosol]; enzyme in Cell Membrane
Vindesine [Cytosol] + Adenosine triphosphate [Cytosol] + Water [Cytosol] => Vindesine [Extracellular Space] + Adenosine diphosphate [Cytosol] + Phosphate [Cytosol]; enzyme in Cell Membrane
Vincristine [Cytosol] + Adenosine triphosphate [Cytosol] + Water [Cytosol] => Vincristine [Extracellular Space] + Adenosine diphosphate [Cytosol] + Phosphate [Cytosol]; enzyme in Cell Membrane
Vinorelbine [Cytosol] + Adenosine triphosphate [Cytosol] + Water [Cytosol] => Vinorelbine [Extracellular Space] + Adenosine diphosphate [Cytosol] + Phosphate [Cytosol]; enzyme in Cell Membrane
Paclitaxel [Cytoplasm] + Water [Cytoplasm] + Adenosine triphosphate [Cytoplasm] => Paclitaxel [Extracellular Space] + Phosphorus [Cytoplasm] + Adenosine diphosphate [Cytoplasm]; enzyme in Cell Membrane
Docetaxel [Cytoplasm] + Water [Cytoplasm] + Adenosine triphosphate [Cytoplasm] => Docetaxel [Cytoplasm] + Phosphate [Cytoplasm] + Adenosine diphosphate [Cytoplasm]; enzyme in Cell Membrane
Irinotecan [Liver, Cytoplasm] + Water [Liver, Cytoplasm] + Adenosine triphosphate [Liver, Cytoplasm] => Irinotecan [Extracellular Space] + Phosphate [Liver, Cytoplasm] + Adenosine diphosphate [Liver, Cytoplasm]; enzyme in Liver, Hepatocyte, Cell Membrane
SN-38 [Liver, Cytoplasm] + Water [Liver, Cytoplasm] + Adenosine triphosphate [Liver, Cytoplasm] => SN-38 [Extracellular Space] + Phosphate [Liver, Cytoplasm] + Adenosine diphosphate [Liver, Cytoplasm]; enzyme in Liver, Hepatocyte, Cell Membrane
SN-38 Glucuronide [Liver, Cytoplasm] + Water [Liver, Cytoplasm] + Adenosine triphosphate [Liver, Cytoplasm] => SN-38 Glucuronide [Extracellular Space] + Phosphate [Liver, Cytoplasm] + Adenosine diphosphate [Liver, Cytoplasm]; enzyme in Liver, Hepatocyte, Cell Membrane
Mycophenolic acid [Liver, Cytoplasm] + Water [Liver, Cytoplasm] + Adenosine triphosphate [Liver, Cytoplasm] => Mycophenolic acid [Extracellular Space] + Phosphate [Liver, Cytoplasm] + Adenosine diphosphate [Liver, Cytoplasm]; enzyme in Liver, Hepatocyte, Cell Membrane
Mycophenolic acid glucuronide [Liver, Cytoplasm] + Water [Liver, Cytoplasm] + Adenosine triphosphate [Liver, Cytoplasm] => Mycophenolic acid glucuronide [Extracellular Space] + Phosphate [Liver, Cytoplasm] + Adenosine diphosphate [Liver, Cytoplasm]; enzyme in Liver, Hepatocyte, Cell Membrane
Mycophenolic acid O-acyl-glucuronide [Liver, Cytoplasm] + Water [Liver, Cytoplasm] + Adenosine triphosphate [Liver, Cytoplasm] => Mycophenolic acid O-acyl-glucuronide [Extracellular Space] + Phosphate [Liver, Cytoplasm] + Adenosine diphosphate [Liver, Cytoplasm]; enzyme in Liver, Hepatocyte, Cell Membrane
Doxorubicin [Liver, Cytoplasm] + Water [Liver, Cytoplasm] + Adenosine triphosphate [Liver, Cytoplasm] => Doxorubicin [Liver, Cytoplasm] + Phosphate [Liver, Cytoplasm] + Adenosine diphosphate [Liver, Cytoplasm]; enzyme in Liver, Hepatocyte, Cell Membrane
Lamivudine [Cytoplasm] + Water [Cytoplasm] + Adenosine triphosphate [Cytoplasm] => Lamivudine [Extracellular Space] + Phosphate [Cytoplasm] + Adenosine diphosphate [Cytoplasm]; enzyme in Cell Membrane
Lamivudine-monophosphate [Cytoplasm] + Water [Cytoplasm] + Adenosine triphosphate [Cytoplasm] => Lamivudine-monophosphate [Extracellular Space] + Phosphate [Cytoplasm] + Adenosine diphosphate [Cytoplasm]; enzyme in Cytoplasm
O-Desmethyltramadol glucuronide [Cytoplasm] + Water [Cytoplasm] + Adenosine triphosphate [Cytoplasm] => O-Desmethyltramadol glucuronide [Cytoplasm] + Hydrogen Ion [Cytoplasm] + Adenosine diphosphate [Cytoplasm]; enzyme in Cell Membrane

## Function
Mediates hepatobiliary excretion of numerous organic anions. May function as a cellular cisplatin transporter